SynGO synapse annotation of Npy
GO-CAM causal activity model. Organism: Mus musculus.
Rationale: Figure 1A: Neuropeptide Y (NPY) induced a sustained increase in spontaneous GABA release from stellate cells in cerebellar slices. Figure 1B and C: Application of NPY induced an increase in the frequency of mIPSCs. Figure 2A-D: To test if NPY induced increase in the frequency of mIPSCs is mediated via enhanced spontaneous GABA release, GABA A receptor blocker, bicuculline was added. NPY was able to increase the frequency of mIPSC and remained elevated for at least 30 min after application. These results suggest that NPY triggers a long-lasting increase in spontaneous GABA release from inhibitory interneurons in cerebellar slices and cultures.. Experimental description: Cerebella of 1-wk-old C57BL/6J mice were dissociated as described previously (Fiszman et al. 2005). Whole-cell patch-clamp recordings were made at 22°C from cultured granule cells in an extracellular solution (in mM: 145 NaCl, 3 KCl, 1 MgCl2, 2 CaCl2, 25 glucose, and 10 HEPES, pH 7.3). Granule cells were identified by their morphological characteristics and lack of spontaneous action potentials in cell-attached mode.
Gene products: Npy

Annotated activities:
1. activity of Npy [cell-based assay, patch-clamp recording, pharmacological assay: PMID 22190627]
   part of: synaptic signaling via neuropeptide (occurs in GABA-ergic synapse (part of cerebellum)) [PMID 22190627]